# CD247+CD3D+CD3E+CD3G+TRAC+TRBC1
Organism: Homo sapiens
Identifier: complex of P01848_P01850_P04234_P07766_P09693_P20963

Regulation collected from pathway and interaction resources:
1. B2M+CHEBI:166824+HLA-A complex activates CD247+CD3D+CD3E+CD3G+TRAC+TRBC1 [SIGNOR; PMID 31001252]
2. B2M+CHEBI:166824+HLA-B complex activates CD247+CD3D+CD3E+CD3G+TRAC+TRBC1 [SIGNOR; PMID 31001252]
3. B2M+CHEBI:166824+HLA-C complex activates CD247+CD3D+CD3E+CD3G+TRAC+TRBC1 [SIGNOR; PMID 31001252]
4. B2M+CHEBI:166824+HLA-E complex activates CD247+CD3D+CD3E+CD3G+TRAC+TRBC1 [SIGNOR; PMID 31001252]
5. B2M+CHEBI:166824+HLA-F complex activates CD247+CD3D+CD3E+CD3G+TRAC+TRBC1 [SIGNOR; PMID 31001252]
6. B2M+CHEBI:166824+HLA-G complex activates CD247+CD3D+CD3E+CD3G+TRAC+TRBC1 [SIGNOR; PMID 31001252]
7. CHEBI:166824+CHEBI:53000+HLA-DMA+HLA-DMB complex activates CD247+CD3D+CD3E+CD3G+TRAC+TRBC1 [SIGNOR; PMID 31001252]
8. CHEBI:166824+CHEBI:53000+HLA-DMA+HLA-DOB complex activates CD247+CD3D+CD3E+CD3G+TRAC+TRBC1 [SIGNOR; PMID 31001252]
9. CHEBI:166824+CHEBI:53000+HLA-DMA+HLA-DPB1 complex activates CD247+CD3D+CD3E+CD3G+TRAC+TRBC1 [SIGNOR; PMID 31001252]
10. CHEBI:166824+CHEBI:53000+HLA-DMA+HLA-DQB1 complex activates CD247+CD3D+CD3E+CD3G+TRAC+TRBC1 [SIGNOR; PMID 31001252]
11. CHEBI:166824+CHEBI:53000+HLA-DMA+HLA-DQB2 complex activates CD247+CD3D+CD3E+CD3G+TRAC+TRBC1 [SIGNOR; PMID 31001252]
12. CHEBI:166824+CHEBI:53000+HLA-DMA+HLA-DRB1 complex activates CD247+CD3D+CD3E+CD3G+TRAC+TRBC1 [SIGNOR; PMID 31001252]
13. CHEBI:166824+CHEBI:53000+HLA-DMA+HLA-DRB1 complex activates CD247+CD3D+CD3E+CD3G+TRAC+TRBC1 [SIGNOR; PMID 31001252]
14. CHEBI:166824+CHEBI:53000+HLA-DMA+HLA-DRB3 complex activates CD247+CD3D+CD3E+CD3G+TRAC+TRBC1 [SIGNOR; PMID 31001252]
15. CHEBI:166824+CHEBI:53000+HLA-DMA+HLA-DRB4 complex activates CD247+CD3D+CD3E+CD3G+TRAC+TRBC1 [SIGNOR; PMID 31001252]
16. CHEBI:166824+CHEBI:53000+HLA-DMA+HLA-DRB5 complex activates CD247+CD3D+CD3E+CD3G+TRAC+TRBC1 [SIGNOR; PMID 31001252]
17. CHEBI:166824+CHEBI:53000+HLA-DMB+HLA-DOA complex activates CD247+CD3D+CD3E+CD3G+TRAC+TRBC1 [SIGNOR; PMID 31001252]
18. CHEBI:166824+CHEBI:53000+HLA-DMB+HLA-DPA1 complex activates CD247+CD3D+CD3E+CD3G+TRAC+TRBC1 [SIGNOR; PMID 31001252]
19. CHEBI:166824+CHEBI:53000+HLA-DMB+HLA-DQA1 complex activates CD247+CD3D+CD3E+CD3G+TRAC+TRBC1 [SIGNOR; PMID 31001252]
20. CHEBI:166824+CHEBI:53000+HLA-DMB+HLA-DQA2 complex activates CD247+CD3D+CD3E+CD3G+TRAC+TRBC1 [SIGNOR; PMID 31001252]
21. CHEBI:166824+CHEBI:53000+HLA-DMB+HLA-DRA complex activates CD247+CD3D+CD3E+CD3G+TRAC+TRBC1 [SIGNOR; PMID 31001252]
22. CHEBI:166824+CHEBI:53000+HLA-DOA+HLA-DOB complex activates CD247+CD3D+CD3E+CD3G+TRAC+TRBC1 [SIGNOR; PMID 31001252]
23. CHEBI:166824+CHEBI:53000+HLA-DOA+HLA-DPB1 complex activates CD247+CD3D+CD3E+CD3G+TRAC+TRBC1 [SIGNOR; PMID 31001252]
24. CHEBI:166824+CHEBI:53000+HLA-DOA+HLA-DQB1 complex activates CD247+CD3D+CD3E+CD3G+TRAC+TRBC1 [SIGNOR; PMID 31001252]
25. CHEBI:166824+CHEBI:53000+HLA-DOA+HLA-DQB2 complex activates CD247+CD3D+CD3E+CD3G+TRAC+TRBC1 [SIGNOR; PMID 31001252]
26. CHEBI:166824+CHEBI:53000+HLA-DOA+HLA-DRB1 complex activates CD247+CD3D+CD3E+CD3G+TRAC+TRBC1 [SIGNOR; PMID 31001252]
27. CHEBI:166824+CHEBI:53000+HLA-DOA+HLA-DRB1 complex activates CD247+CD3D+CD3E+CD3G+TRAC+TRBC1 [SIGNOR; PMID 31001252]
28. CHEBI:166824+CHEBI:53000+HLA-DOA+HLA-DRB3 complex activates CD247+CD3D+CD3E+CD3G+TRAC+TRBC1 [SIGNOR; PMID 31001252]
29. CHEBI:166824+CHEBI:53000+HLA-DOA+HLA-DRB4 complex activates CD247+CD3D+CD3E+CD3G+TRAC+TRBC1 [SIGNOR; PMID 31001252]
30. CHEBI:166824+CHEBI:53000+HLA-DOA+HLA-DRB5 complex activates CD247+CD3D+CD3E+CD3G+TRAC+TRBC1 [SIGNOR; PMID 31001252]
31. CHEBI:166824+CHEBI:53000+HLA-DOB+HLA-DPA1 complex activates CD247+CD3D+CD3E+CD3G+TRAC+TRBC1 [SIGNOR; PMID 31001252]
32. CHEBI:166824+CHEBI:53000+HLA-DOB+HLA-DQA1 complex activates CD247+CD3D+CD3E+CD3G+TRAC+TRBC1 [SIGNOR; PMID 31001252]
33. CHEBI:166824+CHEBI:53000+HLA-DOB+HLA-DQA2 complex activates CD247+CD3D+CD3E+CD3G+TRAC+TRBC1 [SIGNOR; PMID 31001252]
34. CHEBI:166824+CHEBI:53000+HLA-DOB+HLA-DRA complex activates CD247+CD3D+CD3E+CD3G+TRAC+TRBC1 [SIGNOR; PMID 31001252]
35. CHEBI:166824+CHEBI:53000+HLA-DPA1+HLA-DPB1 complex activates CD247+CD3D+CD3E+CD3G+TRAC+TRBC1 [SIGNOR; PMID 31001252]
36. CHEBI:166824+CHEBI:53000+HLA-DPA1+HLA-DQB1 complex activates CD247+CD3D+CD3E+CD3G+TRAC+TRBC1 [SIGNOR; PMID 31001252]
37. CHEBI:166824+CHEBI:53000+HLA-DPA1+HLA-DQB2 complex activates CD247+CD3D+CD3E+CD3G+TRAC+TRBC1 [SIGNOR; PMID 31001252]
38. CHEBI:166824+CHEBI:53000+HLA-DPA1+HLA-DRB1 complex activates CD247+CD3D+CD3E+CD3G+TRAC+TRBC1 [SIGNOR; PMID 31001252]
39. CHEBI:166824+CHEBI:53000+HLA-DPA1+HLA-DRB1 complex activates CD247+CD3D+CD3E+CD3G+TRAC+TRBC1 [SIGNOR; PMID 31001252]
40. CHEBI:166824+CHEBI:53000+HLA-DPA1+HLA-DRB3 complex activates CD247+CD3D+CD3E+CD3G+TRAC+TRBC1 [SIGNOR; PMID 31001252]
41. CHEBI:166824+CHEBI:53000+HLA-DPA1+HLA-DRB4 complex activates CD247+CD3D+CD3E+CD3G+TRAC+TRBC1 [SIGNOR; PMID 31001252]
42. CHEBI:166824+CHEBI:53000+HLA-DPA1+HLA-DRB5 complex activates CD247+CD3D+CD3E+CD3G+TRAC+TRBC1 [SIGNOR; PMID 31001252]
43. CHEBI:166824+CHEBI:53000+HLA-DPB1+HLA-DQA1 complex activates CD247+CD3D+CD3E+CD3G+TRAC+TRBC1 [SIGNOR; PMID 31001252]
44. CHEBI:166824+CHEBI:53000+HLA-DPB1+HLA-DQA2 complex activates CD247+CD3D+CD3E+CD3G+TRAC+TRBC1 [SIGNOR; PMID 31001252]
45. CHEBI:166824+CHEBI:53000+HLA-DPB1+HLA-DRA complex activates CD247+CD3D+CD3E+CD3G+TRAC+TRBC1 [SIGNOR; PMID 31001252]
46. CHEBI:166824+CHEBI:53000+HLA-DQA1+HLA-DQB1 complex activates CD247+CD3D+CD3E+CD3G+TRAC+TRBC1 [SIGNOR; PMID 31001252]
47. CHEBI:166824+CHEBI:53000+HLA-DQA1+HLA-DQB2 complex activates CD247+CD3D+CD3E+CD3G+TRAC+TRBC1 [SIGNOR; PMID 31001252]
48. CHEBI:166824+CHEBI:53000+HLA-DQA1+HLA-DRB1 complex activates CD247+CD3D+CD3E+CD3G+TRAC+TRBC1 [SIGNOR; PMID 31001252]
49. CHEBI:166824+CHEBI:53000+HLA-DQA1+HLA-DRB1 complex activates CD247+CD3D+CD3E+CD3G+TRAC+TRBC1 [SIGNOR; PMID 31001252]
50. CHEBI:166824+CHEBI:53000+HLA-DQA1+HLA-DRB3 complex activates CD247+CD3D+CD3E+CD3G+TRAC+TRBC1 [SIGNOR; PMID 31001252]
51. CHEBI:166824+CHEBI:53000+HLA-DQA1+HLA-DRB4 complex activates CD247+CD3D+CD3E+CD3G+TRAC+TRBC1 [SIGNOR; PMID 31001252]
52. CHEBI:166824+CHEBI:53000+HLA-DQA1+HLA-DRB5 complex activates CD247+CD3D+CD3E+CD3G+TRAC+TRBC1 [SIGNOR; PMID 31001252]
53. CHEBI:166824+CHEBI:53000+HLA-DQA2+HLA-DQB1 complex activates CD247+CD3D+CD3E+CD3G+TRAC+TRBC1 [SIGNOR; PMID 31001252]
54. CHEBI:166824+CHEBI:53000+HLA-DQA2+HLA-DQB2 complex activates CD247+CD3D+CD3E+CD3G+TRAC+TRBC1 [SIGNOR; PMID 31001252]
55. CHEBI:166824+CHEBI:53000+HLA-DQA2+HLA-DRB1 complex activates CD247+CD3D+CD3E+CD3G+TRAC+TRBC1 [SIGNOR; PMID 31001252]
56. CHEBI:166824+CHEBI:53000+HLA-DQA2+HLA-DRB1 complex activates CD247+CD3D+CD3E+CD3G+TRAC+TRBC1 [SIGNOR; PMID 31001252]
57. CHEBI:166824+CHEBI:53000+HLA-DQA2+HLA-DRB3 complex activates CD247+CD3D+CD3E+CD3G+TRAC+TRBC1 [SIGNOR; PMID 31001252]
58. CHEBI:166824+CHEBI:53000+HLA-DQA2+HLA-DRB4 complex activates CD247+CD3D+CD3E+CD3G+TRAC+TRBC1 [SIGNOR; PMID 31001252]
59. CHEBI:166824+CHEBI:53000+HLA-DQA2+HLA-DRB5 complex activates CD247+CD3D+CD3E+CD3G+TRAC+TRBC1 [SIGNOR; PMID 31001252]
60. CHEBI:166824+CHEBI:53000+HLA-DQB1+HLA-DRA complex activates CD247+CD3D+CD3E+CD3G+TRAC+TRBC1 [SIGNOR; PMID 31001252]
61. CHEBI:166824+CHEBI:53000+HLA-DQB2+HLA-DRA complex activates CD247+CD3D+CD3E+CD3G+TRAC+TRBC1 [SIGNOR; PMID 31001252]
62. CHEBI:166824+CHEBI:53000+HLA-DRA+HLA-DRB1 complex activates CD247+CD3D+CD3E+CD3G+TRAC+TRBC1 [SIGNOR; PMID 31001252]
63. CHEBI:166824+CHEBI:53000+HLA-DRA+HLA-DRB1 complex activates CD247+CD3D+CD3E+CD3G+TRAC+TRBC1 [SIGNOR; PMID 31001252]
64. CHEBI:166824+CHEBI:53000+HLA-DRA+HLA-DRB3 complex activates CD247+CD3D+CD3E+CD3G+TRAC+TRBC1 [SIGNOR; PMID 31001252]
65. CHEBI:166824+CHEBI:53000+HLA-DRA+HLA-DRB4 complex activates CD247+CD3D+CD3E+CD3G+TRAC+TRBC1 [SIGNOR; PMID 31001252]
66. CHEBI:166824+CHEBI:53000+HLA-DRA+HLA-DRB5 complex activates CD247+CD3D+CD3E+CD3G+TRAC+TRBC1 [SIGNOR; PMID 31001252]
67. LCK (Tyrosine-protein kinase Lck) activates CD247+CD3D+CD3E+CD3G+TRAC+TRBC1 [SIGNOR; PMID 2470098]

Intercellular roles and location: plasma membrane, plasma membrane transmembrane, receptor, transmembrane